Caption: RS misaligns the corneal clock and perturbs ocular-surface homeostasis via sympathetic and HPA-axis activation. Schematic of the working model. RS activates the SNS and the HPA axis, increasing circulating catecholamines (EPI/NE) and glucocorticoids (corticosterone). These neuroendocrine signals impinge on the cornea to disrupt circadian timing (phase advance/amplitude dampening) and triggering functional changes across multiple domains: immune suppression (fewer neutrophils and γδ-T cells), metabolic/antioxidant upregulation (ATP and glutathione pathways), epithelial hyperproliferation (basal mitoses), barrier weakening (ZO-1/occludin↓), and enhanced corneal mechanical sensitivity. Pharmacologic modulation—β-adrenergic receptor blockade (e.g., propranolol) and inhibition of glucocorticoid synthesis (e.g., metyrapone)—partially attenuates clock misalignment and functional abnormalities, indicating distinct yet complementary roles of SNS and HPA signaling in stress-induced corneal reprogramming
Paper: Chronic Restraint Stress Misaligns Corneal Clock via β-Adrenergic and Glucocorticoid Signaling, Altering Epithelial, Neural, Immune, Metabolic States. Shuting Xuan, et al. Invest Ophthalmol Vis Sci. 2025 Dec;66(15). PMC12720190, F11
Pathway figure: RS misaligns the corneal clock and perturbs ocular-surface homeostasis via sympathetic and HPA-axis activation
